Ether lipid metabolism
KEGG reference pathway map00565
Class: Metabolism > Lipid metabolism

Reactions
* 1-(1-Alkenyl)-sn-glycero-3-phosphocholine => sn-Glycero-3-phosphocholine. Reaction R02745: 1-(1-Alkenyl)-sn-glycero-3-phosphocholine + H2O <=> Aldehyde + sn-Glycero-3-phosphocholine [EC 3.3.2.2]. Catalysed by alkenylglycerophosphocholine hydrolase (TMEM86, K18575). Genes: human TMEM86A, TMEM86B.
* 1-(1-Alkenyl)-sn-glycero-3-phosphocholine => Plasmenylcholine. Reaction R03109: Acyl-CoA + 1-(1-Alkenyl)-sn-glycero-3-phosphocholine <=> CoA + Plasmenylcholine [EC 2.3.1.25]. Enzyme: plasmalogen synthase.
* sn-Glycero-3-phosphoethanolamine => 1-(1-Alkenyl)-sn-glycero-3-phosphoethanolamine. Reaction R03415: 1-(1-Alkenyl)-sn-glycero-3-phosphoethanolamine + H2O <=> Aldehyde + sn-Glycero-3-phosphoethanolamine [EC 3.3.2.2]. Catalysed by alkenylglycerophosphocholine hydrolase (TMEM86, K18575). Genes: human TMEM86A, TMEM86B.
* 1-(1-Alkenyl)-sn-glycero-3-phosphoethanolamine => O-1-Alk-1-enyl-2-acyl-sn-glycero-3-phosphoethanolamine. Reaction R04413: Acyl-CoA + 1-(1-Alkenyl)-sn-glycero-3-phosphoethanolamine <=> CoA + O-1-Alk-1-enyl-2-acyl-sn-glycero-3-phosphoethanolamine [EC 2.3.1.121]. Catalysed by lysophospholipid acyltransferase (LPCAT4, AGPAT7, K13512). Genes: human LPCAT4.
* O-1-Alk-1-enyl-2-acyl-sn-glycero-3-phosphoethanolamine => 1-(1-Alkenyl)-sn-glycero-3-phosphoethanolamine. Reaction R07379: O-1-Alk-1-enyl-2-acyl-sn-glycero-3-phosphoethanolamine + H2O <=> 1-(1-Alkenyl)-sn-glycero-3-phosphoethanolamine + Carboxylate [EC 3.1.1.4]. Catalysed by secretory phospholipase A2 (PLA2G, SPLA2, K01047); phospholipase A1/A2 (pldA, K01058); phospholipase B1, membrane-associated (PLB1, PLB, K14621); TAG lipase / steryl ester hydrolase / phospholipase A2 / LPA acyltransferase (TGL4, K14674); cytosolic phospholipase A2 (PLA2G4, CPLA2, K16342); calcium-independent phospholipase A2 (PLA2G6, IPLA2, K16343); HRAS-like suppressor 3 (PLA2G16, K16817). Genes: human PLA2G10BP, PLA2G2D, PLA2G2E, PLA2G2C, PLA2G3, PLA2G1B, PLA2G2A, PLA2G5, PLA2G2F, PLA2G12A, PLA2G10, PLA2G12B, PLB1, PLA2G4B, PLA2G4E, PLA2G4F, PLA2G4D, PLA2G4A, PLA2G4C, JMJD7-PLA2G4B, PLA2G6, PLAAT3, PLAAT2; budding yeast TGL4, TGL5; Arabidopsis PLA2-ALPHA, SDP1-LIKE, SDP1; E. coli pldA.
* 1-(1-Alkenyl)-sn-glycero-3-phosphoethanolamine => 1-(1-Alkenyl)-sn-glycerol. Reaction R07380: 1-(1-Alkenyl)-sn-glycero-3-phosphoethanolamine + H2O <=> 1-(1-Alkenyl)-sn-glycerol + Ethanolamine phosphate [EC 3.1.4.-]. Catalysed by ectonucleotide pyrophosphatase/phosphodiesterase family member 6 (ENPP6, K08743). Genes: human ENPP6.
* 1-(1-Alkenyl)-sn-glycero-3-phosphoethanolamine => 1-(1-Alkenyl)-sn-glycero-3-phosphate. Reaction R07388: 1-(1-Alkenyl)-sn-glycero-3-phosphoethanolamine + H2O <=> 1-(1-Alkenyl)-sn-glycero-3-phosphate + Ethanolamine [EC 3.1.4.39]. Catalysed by ectonucleotide pyrophosphatase/phosphodiesterase family member 2 (ENPP2, K01122); lysophospholipase D (GDPD1_3, GDE4_7, K22387). Genes: human ENPP2, GDPD1, GDPD3.
* 1-(1-Alkenyl)-sn-glycero-3-phosphate => 2-Acyl-1-(1-alkenyl)-sn-glycero-3-phosphate. Reaction R07382: 1-(1-Alkenyl)-sn-glycero-3-phosphate + Acyl-CoA <=> 2-Acyl-1-(1-alkenyl)-sn-glycero-3-phosphate + CoA [EC 2.3.1.-].
* 2-Acyl-1-(1-alkenyl)-sn-glycero-3-phosphate => 1-Alkenyl-2-acylglycerol. Reaction R07383: 2-Acyl-1-(1-alkenyl)-sn-glycero-3-phosphate + H2O <=> 1-Alkenyl-2-acylglycerol + Orthophosphate [EC 3.1.3.-].
* 1-Alkenyl-2-acylglycerol => Plasmenylcholine. Reaction R03110: CDP-choline + 1-Alkenyl-2-acylglycerol <=> CMP + Plasmenylcholine [EC 2.7.8.22]. Enzyme: 1-alkenyl-2-acylglycerol choline phosphotransferase.
* O-1-Alk-1-enyl-2-acyl-sn-glycero-3-phosphoethanolamine => 1-Alkenyl-2-acylglycerol. Reaction R07381: O-1-Alk-1-enyl-2-acyl-sn-glycero-3-phosphoethanolamine + H2O <=> 1-Alkenyl-2-acylglycerol + Ethanolamine phosphate [EC 3.1.4.3]. Catalysed by phospholipase C (plc, K01114); phospholipase C / alpha-toxin (plc, cpa, K16619). Genes: Arabidopsis NPC1, NPC2, NPC4, NPC5, NPC6.
* O-1-Alk-1-enyl-2-acyl-sn-glycero-3-phosphoethanolamine <=> 1-Alkenyl-2-acylglycerol. Reaction R07384: O-1-Alk-1-enyl-2-acyl-sn-glycero-3-phosphoethanolamine + CMP <=> 1-Alkenyl-2-acylglycerol + CDP-ethanolamine [EC 2.7.8.1]. Catalysed by ethanolaminephosphotransferase (EPT1, K00993); choline/ethanolamine phosphotransferase (CEPT1, K13644). Genes: human SELENOI, CEPT1; budding yeast EPT1; Arabidopsis AAPT1, AAPT2.
* O-1-Alk-1-enyl-2-acyl-sn-glycero-3-phosphoethanolamine => 2-Acyl-1-(1-alkenyl)-sn-glycero-3-phosphate. Reaction R07385: O-1-Alk-1-enyl-2-acyl-sn-glycero-3-phosphoethanolamine + H2O <=> 2-Acyl-1-(1-alkenyl)-sn-glycero-3-phosphate + Ethanolamine [EC 3.1.4.4]. Catalysed by phospholipase D1/2 (PLD1_2, K01115); phospholipase D3/4 (PLD3_4, K16860); phospholipase D (pld, K17717). Genes: human PLD1, PLD2, PLD4, PLD3; budding yeast SPO14; Arabidopsis PLDALPHA2, PLDEPSILON, PLDBETA1, PLDP2, PLDALPHA1, PLDP1, PLDBETA2, PLDGAMMA2, PLDGAMMA3, PLDGAMMA1, PLDDELTA, PLDALPHA3.
* O-1-Alk-1-enyl-2-acyl-sn-glycero-3-phosphoethanolamine => Plasmenylcholine. Reaction R07386: O-1-Alk-1-enyl-2-acyl-sn-glycero-3-phosphoethanolamine + Choline <=> Plasmenylcholine + Ethanolamine [EC 2.6.-.-].
* 1-Alkyl-sn-glycerol => 1-Alkyl-sn-glycero-3-phosphate. Reaction R04126: ATP + 1-Alkyl-sn-glycerol <=> ADP + 1-Alkyl-sn-glycero-3-phosphate [EC 2.7.1.93]. Enzyme: alkylglycerol kinase.
* 1-Alkyl-sn-glycero-3-phosphate => 2-Acetyl-1-alkyl-sn-glycero-3-phosphate. Reaction R03455: Acetyl-CoA + 1-Alkyl-sn-glycero-3-phosphate <=> CoA + 2-Acetyl-1-alkyl-sn-glycero-3-phosphate [EC 2.3.1.105]. Enzyme: alkylglycerophosphate 2-O-acetyltransferase.
* 2-Acetyl-1-alkyl-sn-glycero-3-phosphate => 1-Alkyl-2-acetyl-sn-glycerol. Reaction R03454: 2-Acetyl-1-alkyl-sn-glycero-3-phosphate + H2O <=> 1-Alkyl-2-acetyl-sn-glycerol + Orthophosphate [EC 3.1.3.59]. Enzyme: alkylacetylglycerophosphatase.
* 1-Alkyl-2-acetyl-sn-glycerol => 2-Acetyl-1-alkyl-sn-glycero-3-phosphocholine. Reaction R04321: CDP-choline + 1-Alkyl-2-acetyl-sn-glycerol <=> CMP + 2-Acetyl-1-alkyl-sn-glycero-3-phosphocholine [EC 2.7.8.2]. Catalysed by diacylglycerol cholinephosphotransferase (CHPT1, CPT1, K00994); choline/ethanolamine phosphotransferase (CEPT1, K13644). Genes: human CHPT1, CEPT1; budding yeast CPT1.
* 2-Acetyl-1-alkyl-sn-glycero-3-phosphocholine => 1-Organyl-2-lyso-sn-glycero-3-phosphocholine. Reaction R04452: 2-Acetyl-1-alkyl-sn-glycero-3-phosphocholine + H2O <=> 1-Organyl-2-lyso-sn-glycero-3-phosphocholine + Acetate [EC 3.1.1.47]. Catalysed by platelet-activating factor acetylhydrolase (PLA2G7, PAFAH, K01062); platelet-activating factor acetylhydrolase IB subunit alpha (PAFAH1B1, LIS1, K16794); platelet-activating factor acetylhydrolase IB subunit beta/gamma (PAFAH1B2_3, K16795). Genes: human PAFAH2, PLA2G7, PAFAH1B1, PAFAH1B2, PAFAH1B3; budding yeast PAC1.
* 1-Organyl-2-lyso-sn-glycero-3-phosphocholine => 2-Acetyl-1-alkyl-sn-glycero-3-phosphocholine. Reaction R03437: Acetyl-CoA + 1-Organyl-2-lyso-sn-glycero-3-phosphocholine <=> CoA + 2-Acetyl-1-alkyl-sn-glycero-3-phosphocholine [EC 2.3.1.67]. Catalysed by lysophosphatidylcholine acyltransferase / lyso-PAF acetyltransferase (LPCAT1_2, K13510); lysophospholipid acyltransferase (LPCAT4, AGPAT7, K13512); lysophospholipid acyltransferase (LPT1, ALE1, K13519). Genes: human LPCAT2, LPCAT1, LPCAT4; budding yeast ALE1; Arabidopsis AT1G80950, AT2G45670, LPLAT1, LPLAT2.
* 1-Organyl-2-lyso-sn-glycero-3-phosphocholine => 1-Radyl-2-acyl-sn-glycero-3-phosphocholine. Reaction R03438: Acyl-CoA + 1-Organyl-2-lyso-sn-glycero-3-phosphocholine <=> CoA + 1-Radyl-2-acyl-sn-glycero-3-phosphocholine [EC 2.3.1.23, 2.3.1.63]. Catalysed by lysophosphatidylcholine acyltransferase / lyso-PAF acetyltransferase (LPCAT1_2, K13510). Genes: human LPCAT2, LPCAT1; Arabidopsis AT1G80950, AT2G45670.
* 1-Radyl-2-acyl-sn-glycero-3-phosphocholine => 1-Organyl-2-lyso-sn-glycero-3-phosphocholine. Reaction R07387: 1-Radyl-2-acyl-sn-glycero-3-phosphocholine + H2O <=> 1-Organyl-2-lyso-sn-glycero-3-phosphocholine + Carboxylate [EC 3.1.1.4]. Catalysed by secretory phospholipase A2 (PLA2G, SPLA2, K01047); phospholipase A1/A2 (pldA, K01058); phospholipase B1, membrane-associated (PLB1, PLB, K14621); TAG lipase / steryl ester hydrolase / phospholipase A2 / LPA acyltransferase (TGL4, K14674); cytosolic phospholipase A2 (PLA2G4, CPLA2, K16342); calcium-independent phospholipase A2 (PLA2G6, IPLA2, K16343); HRAS-like suppressor 3 (PLA2G16, K16817). Genes: human PLA2G10BP, PLA2G2D, PLA2G2E, PLA2G2C, PLA2G3, PLA2G1B, PLA2G2A, PLA2G5, PLA2G2F, PLA2G12A, PLA2G10, PLA2G12B, PLB1, PLA2G4B, PLA2G4E, PLA2G4F, PLA2G4D, PLA2G4A, PLA2G4C, JMJD7-PLA2G4B, PLA2G6, PLAAT3, PLAAT2; budding yeast TGL4, TGL5; Arabidopsis PLA2-ALPHA, SDP1-LIKE, SDP1; E. coli pldA.
* 1-Alkyl-2-acetyl-sn-glycerol => 1-O-Alkyl-2-acetyl-3-acyl-sn-glycerol. Reaction R04363: Acyl-CoA + 1-Alkyl-2-acetyl-sn-glycerol <=> CoA + 1-O-Alkyl-2-acetyl-3-acyl-sn-glycerol [EC 2.3.1.125]. Enzyme: 1-alkyl-2-acetylglycerol O-acyltransferase.
* 1-Alkyl-sn-glycero-3-phosphate => 2-Acyl-1-alkyl-sn-glycero-3-phosphate. Reaction R04361: Acyl-CoA + 1-Alkyl-sn-glycero-3-phosphate <=> CoA + 2-Acyl-1-alkyl-sn-glycero-3-phosphate [EC 2.3.1.-].
* 2-Acyl-1-alkyl-sn-glycero-3-phosphate => 1-Alkyl-2-acylglycerol. Reaction R04162: 2-Acyl-1-alkyl-sn-glycero-3-phosphate + H2O <=> 1-Alkyl-2-acylglycerol + Orthophosphate [EC 3.1.3.4]. Catalysed by phospholipid phosphatase (PLPP1_2_3, K01080). Genes: human PLPP1, PLPP2, PLPP3.
* 1-Alkyl-2-acylglycerol => 1-Alkyl-2-acylglycerophosphoethanolamine. Reaction R06364: CDP-ethanolamine + 1-Alkyl-2-acylglycerol <=> CMP + 1-Alkyl-2-acylglycerophosphoethanolamine [EC 2.7.8.1]. Catalysed by ethanolaminephosphotransferase (EPT1, K00993); choline/ethanolamine phosphotransferase (CEPT1, K13644). Genes: human SELENOI, CEPT1; budding yeast EPT1; Arabidopsis AAPT1, AAPT2.
* 1-Alkyl-2-acylglycerophosphoethanolamine => O-1-Alk-1-enyl-2-acyl-sn-glycero-3-phosphoethanolamine. Reaction R04571: 1-Alkyl-2-acylglycerophosphoethanolamine + 2 Ferrocytochrome b5 + Oxygen + 2 H+ <=> O-1-Alk-1-enyl-2-acyl-sn-glycero-3-phosphoethanolamine + 2 Ferricytochrome b5 + 2 H2O [EC 1.14.19.77]. Catalysed by plasmanylethanolamine desaturase (TMEM189, K20656). Genes: human PEDS1, PEDS1-UBE2V1.
* 1-Alkyl-2-acylglycerol => 1-Radyl-2-acyl-sn-glycero-3-phosphocholine. Reaction R07389: 1-Alkyl-2-acylglycerol + CDP-choline <=> 1-Radyl-2-acyl-sn-glycero-3-phosphocholine + CMP [EC 2.7.8.2]. Catalysed by diacylglycerol cholinephosphotransferase (CHPT1, CPT1, K00994); choline/ethanolamine phosphotransferase (CEPT1, K13644). Genes: human CHPT1, CEPT1; budding yeast CPT1.
* 1-Alkyl-2-acylglycerol => Galactosyl-1-alkyl-2-acylglycerol. Reaction R10804: 1-Alkyl-2-acylglycerol + UDP-alpha-D-galactose <=> Galactosyl-1-alkyl-2-acylglycerol + UDP [EC 2.4.1.47]. Catalysed by ceramide galactosyltransferase (CGT, UGT8, K04628). Genes: human UGT8.
* Galactosyl-1-alkyl-2-acylglycerol => Seminolipid. Reaction R10805: 3'-Phosphoadenylyl sulfate + Galactosyl-1-alkyl-2-acylglycerol <=> Adenosine 3',5'-bisphosphate + Seminolipid [EC 2.8.2.11]. Catalysed by galactosylceramide sulfotransferase (GAL3ST1, K01019). Genes: human GAL3ST1.
* Acylglycerone phosphate => O-Alkylglycerone phosphate. Reaction R04311: Acylglycerone phosphate + Long-chain alcohol <=> O-Alkylglycerone phosphate + Long-chain acid anion [EC 2.5.1.26]. Catalysed by alkyldihydroxyacetonephosphate synthase (AGPS, agpS, K00803). Genes: human AGPS.
* O-Alkylglycerone phosphate => 1-Alkyl-sn-glycero-3-phosphate. Reaction R04360: 1-Alkyl-sn-glycero-3-phosphate + NADP+ <=> O-Alkylglycerone phosphate + NADPH + H+ [EC 1.1.1.101]. Catalysed by 1-acylglycerone phosphate reductase (AYR1, K06123). Genes: budding yeast AYR1.

Modules
* Sulfoglycolipids biosynthesis, ceramide/1-alkyl-2-acylglycerol => sulfatide/seminolipid (M00067)

Related pathways
* Glycerophospholipid metabolism (map00564)

Cross-references
* GO: 0046485

References
* Nagan N and Zoeller RA. Plasmalogens: biosynthesis and functions. Prog Lipid Res 40:199-229 (2001) doi:10.1016/S0163-7827(01)00003-0
* Montrucchio G et al. Role of platelet-activating factor in cardiovascular pathophysiology. Physiol Rev 80:1669-99 (2000) doi:10.1152/physrev.2000.80.4.1669
* Sakagami H et al. Biochemical and molecular characterization of a novel choline-specific glycerophosphodiester phosphodiesterase belonging to the nucleotide pyrophosphatase/phosphodiesterase family. J Biol Chem 280:23084-93 (2005) doi:10.1074/jbc.M413438200
* PubMed ids linked to this entry: 11015622, 11275267, 15788404
